MNXR151792: Sulfite:ferricytochrome-c oxidoreductase

Reaction: 2 H(+) (MNXM1) + sulfate (MNXM58) + 2 Cytochrome c2 (MNXM731962) = sulfite (MNXM726339) + 2 Cytochrome c3 (MNXM731953) + H2O (WATER)
Mass and charge balanced.
EC numbers: 1.8.2.1 (sulfite dehydrogenase (cytochrome))

The same reaction in each source database:
- ModelSEED rxn00378 (Sulfite:ferricytochrome-c oxidoreductase; R00528): H2O + Sulfite + 2 Cytochrome c3+ = Sulfate + 3 H+ + 2 Cytochrome c2+
